An enzyme

Reaction:
* a medium-chain acyl-CoA + 5 malonyl-CoA + 5 (S)-methylmalonyl-CoA + 22 NADPH + 22 H+ = a mycoketide-CoA + 10 CO2 + 10 CoA + 22 NADP+ + 11 H2O

Substrates:
* medium-chain acyl-CoA; malonyl-CoA; (S)-methylmalonyl-CoA; NADPH; H+

Products:
* mycoketide-CoA; CO2; CoA; NADP+; H2O

Name of this enzyme: mycoketide-CoA synthase
EC 2.3.1.295
Class: Transferases > Acyltransferases > Transferring groups other than aminoacyl groups
Systematic name: malonyl-CoA/(S)-methylmalonyl-CoA:heptanoyl-CoA malonyltransferase (mycoketide-CoA-forming)
Also called: pks12 (gene name)

Comment:
* The enzyme, found in mycobacteria, is involved in the synthesis of beta-D-mannosyl phosphomycoketides. It is a very large polyketide synthase that contains two complete sets of FAS-like fatty acid synthase modules. It binds an acyl-CoA with 5-9 carbons as a starter unit, and extends it by five rounds of alternative additions of malonyl-CoA and methylmalonyl-CoA extender units. Depending on the starter unit, the enzyme forms mycoketide-CoAs of different lengths.

Orthologs:
* mycoketide-CoA synthase (pks12, K12436)

History:
* EC 2.3.1.295 created 2019

References:
* Matsunaga I et al. Mycobacterium tuberculosis pks12 produces a novel polyketide presented by CD1c to T cells. J Exp Med 200:1559-69 (2004) PMID:15611286
